Type: synthetic organic

Targets:
5-HT1A receptor [HTR1A] (antagonist; pKi 5.8; human; PMID 10715164)
5-HT1D receptor [HTR1D] (antagonist; pKi 5.2; human; PMID 10715164)
5-HT2A receptor [Htr2a] (antagonist; pKi 6.3; rat; PMID 10715164)
5-HT2C receptor [Htr2c] (antagonist; pKi 6.2; rat; PMID 10715164)
5-HT5A receptor [HTR5A] (antagonist; pKi 5.3; human; PMID 10715164)
5-HT6 receptor [HTR6] (antagonist; pKi 7.7; human; PMID 10715164)
5-HT7 receptor [HTR7] (antagonist; pKi 6.8; human; PMID 10715164)

Ligand: MPDT